Organism: Nocardioides sp. (strain ATCC BAA-499 / JS614)

Member: Pup--protein ligase, gene pafA (Noca_2648), UniProt A1SK16, EC 6.3.1.19
  ATP + [prokaryotic ubiquitin-like protein]-L-glutamate + [protein]-L-lysine = ADP + phosphate + N(6)-([prokaryotic ubiquitin-like protein]-gamma-L-glutamyl)-[protein]-L-lysine.
  Function: Catalyzes the covalent attachment of the prokaryotic ubiquitin-like protein modifier Pup to the proteasomal substrate proteins, thereby targeting them for proteasomal degradation. This tagging system is termed pupylation. The ligation reaction involves the side-chain carboxylate of the C-terminal glutamate of Pup and the side-chain amino group of a substrate lysine.
  Evidence for the pathway: by sequence model

Pathway: protein pupylation (protein modification) in Nocardioides sp. (strain ATCC BAA-499 / JS614).
